MNN1 (SGD:S000000803)
GO-CAM causal activity model. Organism: Saccharomyces cerevisiae S288C.

Annotated activities:
- MNN1 has alpha-1,3-mannosyltransferase activity [PMID 8146181]
- MNN1 acts in protein O-linked glycosylation [PMID 7962051]
- MNN1 acts in N-glycan processing [PMID 8146181]
Other statements:
- MNN1 (located in Golgi apparatus) [PMID 7962051]